Reaction catalysed:
- cyclohexane-1-carboxylate + succinyl-CoA = cyclohexane-1-carbonyl-CoA + succinate
Rhea reactions: cyclohexane-1-carboxylate + succinyl-CoA = cyclohexane-1-carbonyl-CoA + succinate (RHEA:79175); cyclohexane-1-carboxylate + butanoyl-CoA = cyclohexane-1-carbonyl-CoA + butanoate (RHEA:79179)

Swiss-Prot proteins (1 in 1 organisms):
- Geobacter metallireducens (strain ATCC 53774 / DSM 7210 / GS-15): Gmet_3304 (Q39QF7)

This is EC 2.3.1.315, succinyl-CoA:cyclohexane-1-carboxylate CoA transferase.
Class: Transferases (EC 2.-.-.-) > Acyltransferases (EC 2.3.-.-) > Transferring groups other than amino-acyl groups (EC 2.3.1.-)
Comments:
- The enzyme, characterized from the bacterium Geobacter metallireducens, participates in an anaerobic degradation pathway for cyclohexane-1-carboxylate. In vitro, the enzyme can use butanoyl-coA as a CoA donor with greater efficiency than succinyl-CoA.
